rnf216 (ZFIN:ZDB-GENE-081104-199)
GO-CAM causal activity model. Organism: Danio rerio.

Annotated activities:
- rnf216 acts causally upstream of or within cerebellum development [PMID 23656588]
- rnf216 acts causally upstream of or within camera-type eye development [PMID 23656588]